# WWP1 (WW domain containing E3 ubiquitin protein ligase 1)

Organism: Homo sapiens
Source: UbiBrowser, known E3 ligase substrates

E3 family: HECT

Substrates (27):
- AMOTL2 (angiomotin like 2): Here, we provide evidence that the E3 ligase WWP1 (WW-domain containing protein 1) mono-ubiquitinates AMOTL2 (angiomotin-like 2) at K347 and K408; PMID 34404733
- CDKN1B (cyclin dependent kinase inhibitor 1B): Additionally, WWP1 had a strong preference for catalyzing the Lys-48-linked polyubiquitination of p27(Kip1) in vitro; PMID 21795702
- CXCR4 (C-X-C motif chemokine receptor 4): PMID 22266093
- DVL2 (dishevelled segment polarity protein 2): Here, we report that USP9X, a deubiquitylase, and WWP1, an E3 ubiquitin ligase, regulate a ubiquitin rheostat on DVL2, a WNT signaling protein; PMID 31340145
- EGFR (epidermal growth factor receptor): TRIB3 interacts with EGFR and recruits PKCalpha to induce a Thr654 phosphorylation and WWP1-induced Lys689 ubiquitination in the  EGFR juxtamembrane region, which enhances EGFR recycling, stability, downstream activity, and NSCLC stemness.; PMID 32694521
- EI24 (EI24 autophagy associated transmembrane protein): Results: WWP1 can interact with EI24 and ubiquitin-degrade EI24 protein; PMID 32252198
- EPS15 (epidermal growth factor receptor pathway substrate 15): PMID 22051607
- ERBB4 (erb-b2 receptor tyrosine kinase 4): Deletion of the C2 membrane association domain of WWP1 allowed more efficient s80(HER4) degradation, suggesting that WWP1 is normally part of a membrane complex that regulates HER4 membrane species levels, with a predilection for the growth-inhibitory Cyt1 isoform; PMID 19047365
- gag: PMID 22199232
- KLF2 (KLF transcription factor 2): PMID 15003522
- KLF5 (KLF transcription factor 5): Furthermore, WWP1 mediated the ubiquitination and degradation of KLF5, and the catalytic cysteine residue of WWP1 is essential for its function; PMID 16223724
- LATS1 (large tumor suppressor kinase 1): PMID 23573293
- MUC1 (mucin 1, cell surface associated): WWP1 targeting MUC1 for ubiquitin-mediated lysosomal degradation to suppress carcinogenesis.; PMID 34404764
- PTEN (phosphatase and tensin homolog): Polyubiquitination by the ubiquitin E3 ligase WWP1 (WW domain-containing ubiquitin E3 ligase 1) suppressed the dimerization, membrane recruitment, and function of PTEN; PMID 31097636
- RNF11 (ring finger protein 11): Although WWP1 is able to ubiquitinate RNF11 in vitro and in vivo, WWP1 neither targets RNF11 for degradation nor changes RNF11's cellular localization; PMID 18724389
- RUNX2 (RUNX family transcription factor 2): In the absence of Shn3, Runx2 degradation by WWP1 is inhibited resulting in increased levels of Runx2 protein and enhanced expression of Runx2 target genes leading to increased osteoblast synthetic activity; PMID 18083927
- SMAD2 (SMAD family member 2): PMID 15359284
- SMAD4 (SMAD family member 4): PMID 15817471
- SMAD6 (SMAD family member 6): Ubiquitinated by WWP1 (By similarity)
- SMAD7 (SMAD family member 7): PMID 22199232
- SPART (spartin): PMID 22199232
- TGFBR1 (transforming growth factor beta receptor 1): Alternatively, I-Smads elicit degradation of the TGF-beta receptor by recruiting the WW and HECT domain E3 ligases, Smurfs, WWP1, or NEDD4-2; PMID 15817471
- TGFBR2 (transforming growth factor beta receptor 2): PMID 15817471
- TP53 (tumor protein p53): Here, we demonstrate the role of HECT domain E3 ligase, WWP1, in regulating p53 localization and activity; PMID 16924229
- TP63 (tumor protein p63): These data suggest that WWP1 may have a context-dependent role in regulating cell survival through targeting different p63 proteins for degradation; PMID 18806757
- TRAF6 (TNF receptor associated factor 6): PMID 23799152
- WWP1 (WW domain containing E3 ubiquitin protein ligase 1): PMID 22199232
